APH1A: innate immunity interactions
Curated in InnateDB. Organism: Homo sapiens.

CXCR1 physically associates with APH1 (physical association). bioluminescence resonance energy transfer, epithelial cell, embryonic kidney cell line, PMID 24914212
CXCR1 physically associates with APH1 (physical association). coimmunoprecipitation, fibroblast, kidney, PMID 24914212